Automatic matches of the figure's words to Homo sapiens gene names (unchecked): PI3, PDK1, OTOS, INSR, FOXO1, IRS2, CRTC2, PDX1, FOXA2, INS, GCK, HNF1B

Caption: The integrative role of IR/IGF1R→IRS2 signaling in pancreatic β-cell function. The diagram shows the relation between the IRS2-branch of the insulin signaling pathway and upstream and downstream mechanisms regulating β-cell growth and function. Since IR and IGF1R are constitutively active in β-cells, activation of GLP1→cAMP→PKA→CREB, glucose→Ca2+→CRTC2, and calcineurin→NFAT induce IRS2 expression to regulate PI3K→AKT cascade, which places β-cell growth, function, and survival under the control of glucose and incretins.
Paper: Insulin action at a molecular level – 100 years of progress. Morris F. White, et al. Mol Metab. 2021 Oct;52:101304. PMC8551477, F5
Pathway figure: Insulin action at a molecular level – 100 years of progress
